# Adhesion G-protein coupled receptor (ADGR)
Organism: Homo sapiens
Source: UniProt family, subfamily

Members (26):
ADGRA1, ADGRA2, ADGRA3, ADGRB2, ADGRB3, ADGRD1, ADGRD2, ADGRE1, ADGRE2, ADGRE3, ADGRE4P, ADGRF1, ADGRF2P, ADGRF3, ADGRF4, ADGRF5, ADGRG2, ADGRG3, ADGRG4, ADGRG5, ADGRG6, ADGRG7, ADGRL1, ADGRL2, ADGRL4, ADGRV1